MNXR112639: R09202

Reaction: cis-4-(7-Hydroxtpyren-8-yl)-2-oxobut-3-enoate = 7,8-Dihydropyrene-8-carboxylate
Not balanced or not checked.

The same reaction in each source database:
- KEGG R09202: cis-4-(7-Hydroxtpyren-8-yl)-2-oxobut-3-enoate <=> 7,8-Dihydropyrene-8-carboxylate
- ModelSEED rxn16064 (R09202): cis-4-(7-Hydroxtpyren-8-yl)-2-oxobut-3-enoate = 7,8-Dihydropyrene-8-carboxylate
